Equation: 6-methylsalicylate + H(+) = 3-methylphenol + CO2
Left side:
- 6-methylsalicylate: CHEBI:36658; formula C8H7O3, charge -1; SMILES Cc1cccc(O)c1C(=O)[O-]
- H(+) [hydron]: CHEBI:15378; formula H, charge 1; SMILES [H+]
Right side:
- 3-methylphenol [m-cresol]: CHEBI:17231; formula C7H8O, charge 0; SMILES Cc1cccc(O)c1
- CO2 [carbon dioxide]: CHEBI:16526; formula CO2, charge 0; SMILES O=C=O
Reaction SMILES (left to right): CC1=CC=CC(O)=C1C(=O)[O-].[H+]>>CC1=CC=CC(O)=C1.O=C=O
Status: approved, chemically balanced.

Enzymes curated in Swiss-Prot (6 proteins, 6 organisms):
- Arthrobotrys oligospora (strain ATCC 24927 / CBS 115.81 / DSM 1491) (Nematode-trapping fungus) (Didymozoophaga oligospora): AOL_s00215g281 (G1XU02; physiological direction left-to-right; experimental; PMID:27723963)
- Aspergillus clavatus (strain ATCC 1007 / CBS 513.65 / DSM 816 / NCTC 3887 / NRRL 1 / QM 1276 / 107): patG (A1CFL4; physiological direction left-to-right; experimental; PMID:24334092)
- Penicillium expansum (Blue mold rot fungus): patG (A0A075TXZ1; physiological direction left-to-right; experimental; PMID:30680886)
- Aspergillus aculeatus (strain ATCC 16872 / CBS 172.66 / WB 5094): acuB (A0A1L9WN60; physiological direction left-to-right; curator inference; PMID:26374386)
- Aspergillus niger (strain ATCC 1015 / CBS 113.46 / FGSC A1144 / LSHB Ac4 / NCTC 3858a / NRRL 328 / USDA 3528.7): yanB (G3Y417; physiological direction left-to-right; curator inference; PMID:24684908)
- Penicillium terrestre: macB (A0A2P1DP90; physiological direction left-to-right; by similarity)

Literature: PMID:5354271, PMID:30680886

Enzyme classification: EC 4.1.1.52, 6-methylsalicylate decarboxylase
Gene Ontology function: GO:0047596 6-methylsalicylate decarboxylase activity
Cross-references: MetaCyc 6-METHYLSALICYLATE-DECARBOXYLASE-RXN; KEGG R03567
Rhea entry RHEA:23112.
